MNXR179660: R_Bc13

Reaction: a tRNACys + L-Cysteine_biomass = L-Cysteinyl-tRNA(Cys)
Not balanced or not checked.

The same reaction in each source database:
- ModelSEED rxn31120 (R_Bc13): L-Cysteinyl-tRNA(Cys) = tRNA(Cys) + L-Cysteine_biomass
